Gluconeogenesis in Wigglesworthia glossinidia brevipalpis

Class: Carbohydrate biosynthesis

Member: Fructose-1,6-bisphosphatase class 1, gene fbp (WIGBR4790), UniProt Q8D275, EC 3.1.3.11
  beta-D-fructose 1,6-bisphosphate + H2O = beta-D-fructose 6-phosphate + phosphate [RHEA:11064]
  Cofactors: Mg(2+)
  Location: Cytoplasm
  Evidence for the pathway: by sequence model
Member: Phosphoenolpyruvate carboxykinase (ATP), gene pckA (WIGBR5770), UniProt Q8D1X9, EC 4.1.1.49
  oxaloacetate + ATP = phosphoenolpyruvate + ADP + CO2 [RHEA:18617]
  Cofactors: Mn(2+)
  Location: Cytoplasm
  Function: Involved in the gluconeogenesis. Catalyzes the conversion of oxaloacetate (OAA) to phosphoenolpyruvate (PEP) through direct phosphoryl transfer between the nucleoside triphosphate and OAA.
  Evidence for the pathway: by sequence model
Member: Glucose-6-phosphate isomerase, gene pgi (WIGBR5980), UniProt Q8D1V8, EC 5.3.1.9
  alpha-D-glucose 6-phosphate = beta-D-fructose 6-phosphate [RHEA:11816]
  Location: Cytoplasm
  Function: Catalyzes the reversible isomerization of glucose-6-phosphate to fructose-6-phosphate.
  Evidence for the pathway: by sequence model
Member: Triosephosphate isomerase, gene tpiA (WIGBR2740), UniProt Q8D2T0, EC 5.3.1.1
  D-glyceraldehyde 3-phosphate = dihydroxyacetone phosphate [RHEA:18585]
  Location: Cytoplasm
  Evidence for the pathway: by sequence model
